# kcnmb
Organism: Homo sapiens
Source: Surfaceome, functional category of intercellular communication
Parent category: transporter

Members (4):
KCNMB1, KCNMB2, KCNMB3, KCNMB4